Disease: Cole-Carpenter syndrome
KEGG disease H01572
Category: Congenital malformation

Cole-Carpenter syndrome (CCS) is a severe bone fragility disorder that is characterized by frequent fractures, craniosynostosis, ocular proptosis, hydrocephalus, and distinctive facial features. CCS was first described in 1987 as a newly recognized type of osteogenesis imperfecta (OI). Despite its apparent extreme rarity, CCS is commonly classified as a separate OI-like disorder. CCS is caused by a specific de novo mutation in P4HB, the gene that encodes protein disulfide isomerase (PDI), that impairs the disulfide isomerase activity. Mutations in SEC24D, a gene encoding a component of the COPII complex machinery, have been reported to cause CCS as well.

Genes:
- P4HB (prolyl 4-hydroxylase subunit beta)
- SEC24D (SEC24 homolog D, COPII component)

Pathways:
- Protein processing in endoplasmic reticulum (hsa04141)

Classification:
- Human diseases in ICD-11 classification > 20 Developmental anomalies > Multiple developmental anomalies or syndromes > LD24  Syndromes with skeletal anomalies as a major feature

Cross-references:
- ICD-11: LD24.KY
- MeSH: C535963
- OMIM: 112240 616294

References:
- Rauch F et al. Cole-Carpenter syndrome is caused by a heterozygous missense mutation in P4HB. Am J Hum Genet 96:425-31 (2015) doi:10.1016/j.ajhg.2014.12.027
- Garbes L et al. Mutations in SEC24D, encoding a component of the COPII machinery, cause a syndromic form of osteogenesis imperfecta. Am J Hum Genet 96:432-9 (2015) doi:10.1016/j.ajhg.2015.01.002
